Text mining of the figure suggests these Homo sapiens genes: TGFB1, TGFB2, TGFB3, TNF, ITK, SLC22A3, IL1B, PRKAA1, PRKAA2, PRKAB1, PRKAB2, PRKAG1, PRKAG2, PRKAG3, MTOR, DYNLL1, MAP1LC3A

Caption: The mechanism of action of metformin against silica-induced pulmonary fibrosis. Uptake of silica by alveolar macrophages release high level of inflammatory cytokines, and induced EMT which epithelial cells gradually lose their epithelial characteristics and acquire the mesenchymal phenotype. Metformin can activate AMPK and inhibit mTOR, leading to autophagy induction, thereby reducing the EMT process in silicosis.
Paper: Metformin Attenuates Silica-Induced Pulmonary Fibrosis by Activating Autophagy via the AMPK-mTOR Signaling Pathway. Shu-xian Li, et al. Front Pharmacol. 2021;12:719589. PMC8381252, F9
Pathway figure: Metformin Attenuates Silica-Induced Pulmonary Fibrosis by Activating Autophagy via the AMPK-mTOR Signaling Pathway
